CHD2 (chromodomain helicase DNA binding protein 2)
Signalling relations curated in SPIKE. Organism: Homo sapiens.

- Member of: CHD (family)